Pathway figure: Strategies for Biomaterial-Based Spinal Cord Injury Repair via the TLR4-NFKB Signaling Pathway
Paper: Strategies for Biomaterial-Based Spinal Cord Injury Repair via the TLR4-NF-κB Signaling Pathway. Bin Lv, et al. Front Bioeng Biotechnol. 2021;9:813169. PMC9116428, F2

Caption: Hydrogel as a stent repair strategy for spinal cord injury.
